# Kif17-Lin10 complex

Organism: Mus musculus
Source: CORUM
Cell line: brain
Purification: two hybrid; surface plasmon resonance
Reference: PMID 10846156

The authors suggest that KIF17, a neuron-specific molecular motor with microtubule plus-end-directed motility interacts directly with a mLin-10 PDZ domain, resulting in the transport of NR2B in dendrites. They propose this motor-cargo complex as the sorting machinery for NR2B.

Subunits (2):
- Phaf1 (phagosome assembly factor 1): UPF0183 protein C16orf70 homolog
- Kif17 (kinesin family member 17): Kinesin-like protein KIF17

Functions: cytoskeleton-dependent intracellular transport; response to stimulus; neurogenesis; generation of neurons; neuron differentiation; regulation of synaptic plasticity
